One subsystem of Curated model of A. baumannii ATCC 19606 (BioModels MODEL2406250008), a genome-scale metabolic model of Acinetobacter baumannii ATCC 19606 = CIP 70.34 = JCM 6841: 7 reactions and 12 genes.

1. UDP-glucose:NAD+ 6-oxidoreductase, EC 1.1.1.22
   UDP-glucose + 2 NAD+ + H2O -> UDP-glucuronate + 2 NADH + 2 H+  (cytoplasm)
   Genes: PROKKA_01041

2. D-Glucuronolactone:NAD+ oxidoreductase, EC 1.2.1.3
   D-Glucuronolactone + NAD+ + 2 H2O <-> D-Glucarate + NADH + H+  (cytoplasm)
   Genes: PROKKA_03701 or PROKKA_02119 or PROKKA_02541 or PROKKA_00219

3. D-Glucarate hydro-lyase, EC 4.2.1.40
   D-Glucarate <-> H2O + 5-Dehydro-4-deoxy-D-glucarate  (cytoplasm)
   Genes: PROKKA_03327

4. 5-Dehydro-4-deoxy-D-glucarate hydro-lyase (decarboxylating), EC 4.2.1.41
   5-Dehydro-4-deoxy-D-glucarate <-> H2O + CO2 + 2,5-Dioxopentanoate  (cytoplasm)
   Genes: PROKKA_03328

5. 2,5-Dioxopentanoate:NADP+ 5-oxidoreductase, EC 1.2.1.26
   2,5-Dioxopentanoate + NADP+ + H2O -> 2-Oxoglutarate + NADPH + H+  (cytoplasm)
   Genes: PROKKA_02833 or PROKKA_03662 or PROKKA_02794 or PROKKA_03329

6. galactarate hydro-lyase (5-dehydro-4-deoxy-D-glucarate-forming), EC 4.2.1.42
   D-Galactarate <-> H2O + 5-Dehydro-4-deoxy-D-glucarate  (cytoplasm)
   Genes: PROKKA_03325

7. D-glucarate hydro-lyase, EC 4.2.1.40
   D-Glucarate <-> H2O + 2-Dehydro-3-deoxy-D-glucarate  (cytoplasm)
   Genes: PROKKA_03327

Subsystem: Ascorbate and aldarate metabolism